SEC23IP: pathway-derived functional interactions
Reactome functional interaction network. Organism: Homo sapiens.

SEC23IP is acted on by [catalysis] CSNK1D.
SEC23IP is functionally linked, without direction, to [same complex, same reaction] TRAPPC2B.
SEC23IP is functionally linked, without direction, to [same complex, shared input] AREG, CD59, CNIH1, CNIH2, CNIH3, COL7A1, CTSC, CTSZ, F5, F8, FOLR1, GOLGA2, GORASP1, GOSR2, GRIA1, LMAN1, MCFD2, RAB1A, SAR1B, SEC16A, SEC16B, SEC22B, SEC23A, SEC24A, SEC24B, SEC24C, SEC24D, SERPINA1, STX5, TFG, TGFA, TMED10, TMED2, TRAPPC1, TRAPPC10, TRAPPC2L, TRAPPC3, TRAPPC4, TRAPPC5, TRAPPC6A, TRAPPC6B, TRAPPC9, USO1.
SEC23IP is functionally linked, without direction, to [same complex] SEC13, SEC31A.